Caption: Model of the eukaryotic translation elongation pathway. At the top, an eEF1A•GTP•aminoacyl-tRNA (transfer RNA) ternary complex binds to the A (aminoacyl) site of an 80S ribosome with the anticodon loop of the tRNA in contact with the messenger RNA (mRNA). Following GTP hydrolysis and release of an eEF1A•GDP binary complex, the aminoacyl-tRNA is accommodated into the A site, and the eEF1A•GDP is recycled to eEF1A•GTP by the exchange factor eEF1B. During catalysis of peptide bond formation, the A- and P (peptidyl)-site tRNAs shift into hybrid states with the acceptor ends of the tRNAs moving to the P and E sites, respectively. Substrate positioning for peptide bond formation is aided by binding of the factor eIF5A and its hypusine modification (green) in the E site. Following peptide bond formation, the factor eEF2•GTP with its diphthamide modification (magenta) binds in the A site and promotes translocation of the tRNAs into the canonical P and E sites. Following release of the deacylated tRNA from the E site, the next cycle of elongation commences with binding of the appropriate eEF1A•GTP•aminoacyl-tRNA to the A site. Throughout, GTP is depicted as a green ball and GDP as a red ball; also, the large ribosomal subunit (light blue) is displayed transparently to enable visualization of the tRNAs, factors, and mRNA bound to the decoding center at the interface between the large and small subunits and of tRNAs, interacting with the peptidyl transferase center in the large subunit. Note, however, that the positions of the mRNA, tRNAs, and factors are drawn for clarity and are not meant to specify their exact places on the ribosome.
Paper: Translation Elongation and Recoding in Eukaryotes. Thomas E. Dever, et al. Cold Spring Harb Perspect Biol. 2018 Aug;10(8):a032649. PMC6071482, F1
Pathway figure: The eukaryotic translation elongation pathway
